Markov clustering (inflation parameter = 3) of network propagation results shows functionally distinct gene modules
Integrated network propagation identifies prognostic metabolic signatures in acute myeloid leukemia. Jong Keon Song, et al. J Transl Med. 2026;24(NA). PMC12903322, F1

Markov clustering (inflation parameter = 3) of network propagation results shows functionally distinct gene modules. For each seed set (LBS6, IDH1, IDH2, and IDH1/IDH2), the top 100 propagated genes were grouped into three modules using Markov clustering based on STRING PPI connectivity and propagation score similarity. Each node represents a gene, color-coded according to cluster: red, green, or blue. (A) In the LBS6 network, clusters are enriched for platelet activation (red), fatty acid beta-oxidation (green), and sulfotransferase activity (blue). (B) In the IDH1 network, clusters represent the citrate cycle (red), central carbon metabolism—including glycolysis and the pentose phosphate pathway (green)—and a nonspecific cluster (blue). (C) In the IDH2 network, clusters include the citrate cycle (red), carbon metabolism (green), and processes related to myelodysplastic syndrome and nuclear speck organization (blue). (D) The IDH1/IDH2 network recapitulates similar functional clusters observed in individual seeds, indicating overlapping but modular metabolic programs. Abbreviations: LBS6, literature-based six-gene signature; IDH1, isocitrate dehydrogenase 1; IDH2, isocitrate dehydrogenase 2; STRING, Search Tool for the Retrieval of Interacting Genes/Proteins; PPI, protein–protein interaction

Text mining of the figure suggests these Homo sapiens genes: PLA2G15, PAFAH2, PLA2G7, PLA2G1B, PIGS, CYP2E1, PLAAT3, PLA2G6, NDUFAB1, ACOX2, GNAQ, GRB2, NDST1, HSDL2, HADHA, VAMP2, MDC1, PTS, GMPS, YIPF3, ACADS, GPT2, SDHC, DBT, SUCLA2, NDUFS2, SUCLG2, IDH3B, HSD17B4, IREB2, ASL, GPT, SDHD, IDH3G, DLD, OGDH, PDHX, SDHB, L2HGDH, RIMKLB, ATP5F1C, BCKDHA, D2HGDH, GOT2, ALDH5A1, ATP5F1A, ALDH1A1, ACLY, BCKDHB, ACO2, MDH2, IDH2, SRSF2, IDH1, PCK2, GSR, FLT3, NF1, LDHA, ENO2, CEBPA, EZH2, NPM1, GAPDH, ENO1, NRAS, TP53, MYC, PGK1, KRAS, ME1, HPD, ASXL1, AKT1, G6PD, DNMT3A, TKTL1, PIK3CA, PGD, PTEN, BRAF, NADK, PKM, H3-3A, TERT, MGMT
